Emedastine H1-Antihistamine Action
Source: PathBank, through Pathway Commons. Organism: Homo sapiens.
These relations were computed from reaction records, so a cited paper may support only one of the underlying steps.

Binary relations derived from the pathway's reactions:
- histamine affects HRH1 [PMID 2419744, 11238657, 12147327, 16354729, 18360087, 23333628].
- 1-phosphatidyl-1D-myo-inositol 4,5-bisphosphate is consumed under control of PLCB1 [PMID 11672421, 11752597, 15219998, 15343367, 17376402].
- 1-phosphatidyl-1D-myo-inositol 4,5-bisphosphate is used to produce 1D-myo-inositol 1,4,5-trisphosphate [PMID 7486687, 10579907, 11399424, 11672421, 11752597, 13678960 and 5 more]; 1,2-diacyl-sn-glycerol.
- PLCB1 controls production of 1D-myo-inositol 1,4,5-trisphosphate [PMID 1319997, 1328213, 1708307, 2558572, 3144974, 7683662 and 35 more]; 1,2-diacyl-sn-glycerol [PMID 1333955, 1374290, 1376928, 1599430, 1644792, 1705565 and 20 more].
- ITPR1 controls transport of the chemical calcium(2+) [PMID 1693919, 11413485, 12471263, 15545263, 16920709, 17429043 and 5 more].
- Found in complexes with one another: GNAQ, GNB1, GNG2, HRH1 [PMID 7972043, 9238069, 10518015, 15004227, 15782186, 16099817 and 3 more].
- GNAQ interacts with PLCB1 [PMID 11753430, 12193606, 16754659].
- NFKB1 interacts with PRKCB.

Genes (8): GNAQ, GNB1, GNG2, HRH1, ITPR1, NFKB1, PLCB1, PRKCB
Small molecules (5): 1,2-diacyl-sn-glycerol; 1-phosphatidyl-1D-myo-inositol 4,5-bisphosphate; 1D-myo-inositol 1,4,5-trisphosphate; calcium(2+); histamine